Organism: Homo sapiens

Regulation collected from pathway and interaction resources:
- E2F4 (Transcription factor E2F4) regulates transcription of [this gene product] [HTRIdb; PMID 17531812]

Intercellular roles and location: intracellular

Target: CDRT15P3
Identifier: P0DPF6
Protein name: Putative uncharacterized protein CDRT15P3